5-phospho-alpha-D-ribose 1-diphosphate biosynthesis in Brucella melitensis biotype 2 (strain ATCC 23457)

Class: Metabolic intermediate biosynthesis

Sub-pathway: 5-phospho-alpha-D-ribose 1-diphosphate from D-ribose 5-phosphate (route II)
Step 3 of 3: Ribose 1,5-bisphosphate phosphokinase PhnN, gene phnN (BMEA_A1146), UniProt C0RJ73, EC 2.7.4.23
  alpha-D-ribose 1,5-bisphosphate + ATP = 5-phospho-alpha-D-ribose 1-diphosphate + ADP [RHEA:20109]
  Evidence for the pathway: by sequence model
